L-serine biosynthesis in Lactococcus lactis subsp. cremoris (strain SK11)

Class: Amino-acid biosynthesis

Sub-pathway: L-serine from 3-phospho-D-glycerate
Step 2 of 3: Phosphoserine aminotransferase, gene serC (LACR_0619), UniProt Q031D5, EC 2.6.1.52
  O-phospho-L-serine + 2-oxoglutarate = 3-phosphooxypyruvate + L-glutamate [RHEA:14329]
  4-(phosphooxy)-L-threonine + 2-oxoglutarate = (R)-3-hydroxy-2-oxo-4-phosphooxybutanoate + L-glutamate [RHEA:16573]
  Cofactors: pyridoxal 5'-phosphate
  Location: Cytoplasm
  Evidence for the pathway: by sequence model
